a 4-O-methyl-D-glucurono-D-xylan (cpd44995) in ModelSEED biochemistry

formula C34H50O29R2, charge -2; SMILES *O[C@@H]1OC[C@@H](O[C@@H]2OC[C@@H](O[C@@H]3OC[C@@H](O[C@@H]4OC[C@@H](O*)[C@H](O)[C@H]4O[C@H]4O[C@H](C(=O)[O-])[C@@H](OC)[C@H](O)[C@H]4O)[C@H](O)[C@H]3O)[C@H](O)[C@H]2O[C@H]2O[C@H](C(=O)[O-])[C@@H](OC)[C@H](O)[C@H]2O)[C@H](O)[C@H]1O

Synonyms: MGX; beechwood xylan

MetaCyc 4-O-Methyl-D-Glucurono-D-xylan

Consumed in:
- H2O + a 4-O-methyl-D-glucurono-D-xylan <=> a beta-D-xylosyl-(1->4)-[4-O-methyl-alpha-D-glucuronosyl-(1->2)]-beta-D-xylosyl-[(1->4)-D-xylose]n (rxn59563)
- H2O + a 4-O-methyl-D-glucurono-D-xylan <=> Aldotetraouronic acid (rxn59722)
- H2O + a 4-O-methyl-D-glucurono-D-xylan <=> beta-D-xylosyl-(1->4)-[4-O-methyl-alpha-D-glucuronosyl-(1->2)]-beta-D-xylosyl-(1->4)-beta-D-xylosyl-(1->4)-D-xylose (rxn60332)